Complex: SKI complex
Organism: Homo sapiens
Complex Portal accession: CPX-2736
Also called: Superkiller complex
Assembly: Heterotetramer

Central component of the 3'-5' cytoplasmic mRNA degradation pathway which mediates degradation by the exosome (CPX-592,CPX-600). The SKI complex appears to thread RNAs directly to the exosome, coupling the SKIV2L helicase and the exoribonuclease of the exosome through a continuous RNA channel.

Properties: In a prehydrolytic ATP form, the complex exhibits a closed conformation with a gating system that effectively traps the 80S-bound RNA into the SKIV2L helicase subunit. When active, the complex switches to an open conformation in which the gating is released and the RNA 3′ end exits the helicase.

Gene Ontology: Ski complex (GO:0055087); cytoplasm (GO:0005737); 3'-5' RNA helicase activity (GO:0034458); nuclear-transcribed mRNA catabolic process (GO:0000956)

Components:
1. SKIC2 (Superkiller complex protein 2, UniProt Q15477), 1 copy
2. SKIC3 (Superkiller complex protein 3, UniProt Q6PGP7), 1 copy
3. SKIC8 (Superkiller complex protein 8, UniProt Q9GZS3), 2 copies

Disease: A severe congenital enteropathy manifesting as intractable diarrhea in the first month of life with failure to thrive and associated with facial dysmorphism, hair abnormalities, and, in some cases, immune disorders and intrauterine growth restriction. [MONDO:0009105]
EC: 3.6.4
Reactome: R-HSA-8931527
Evidence: physical interaction evidence used in manual assertion (ECO:0000353); intact:EBI-6083460
References: PMID 35120588, PMID 16024656